SPO19 (SGD:S000006051)
Organism: Saccharomyces cerevisiae S288C
Type: Gene Ontology causal activity model

Annotated activities:
- SPO19 has no recorded molecular function [no data found: GO_REF:0000015]
- SPO19 acts in meiotic cell cycle [genetic interaction: PMID 17179081]
- SPO19 acts in spore membrane bending pathway [genetic interaction: PMID 18756268]
Other statements:
- SPO19 (located in fungal-type cell wall) [direct assay: PMID 10383953]
- SPO19 (located in prospore membrane) [direct assay: PMID 18756268]